# CYP4F12
Class: enzyme
Family: CYP4 family
Genes: human CYP4F12

Ligands:
- HET0016 (inhibitor, inhibition; pIC50 5.5; human; PMID 29976573)